Pathway: tetrahydrofolate interconversion
Organism: Gillisella ampelina (strain ATCC BAA-846 / DSM 112012 / S4) (Agrobacterium vitis)

Class: One-carbon metabolism

Member: Formate--tetrahydrofolate ligase, gene fhs (Avi_3272), UniProt B9JZN5, EC 6.3.4.3
  (6S)-5,6,7,8-tetrahydrofolate + formate + ATP = (6R)-10-formyltetrahydrofolate + ADP + phosphate [RHEA:20221]
  Evidence for the pathway: by sequence model
Member: Serine hydroxymethyltransferase, gene glyA (Avi_1610), UniProt B9JV74, EC 2.1.2.1
  (6R)-5,10-methylene-5,6,7,8-tetrahydrofolate + glycine + H2O = (6S)-5,6,7,8-tetrahydrofolate + L-serine [RHEA:15481]
  Cofactors: pyridoxal 5'-phosphate
  Location: Cytoplasm
  Function: Catalyzes the reversible interconversion of serine and glycine with tetrahydrofolate (THF) serving as the one-carbon carrier. This reaction serves as the major source of one-carbon groups required for the biosynthesis of purines, thymidylate, methionine, and other important biomolecules. Also exhibits THF-independent aldolase activity toward beta-hydroxyamino acids, producing glycine and aldehydes, via a retro-aldol mechanism.
  Evidence for the pathway: by sequence model
